ART10 (SGD:S000004384)
GO-CAM causal activity model. Organism: Saccharomyces cerevisiae S288C.

Annotated activities:
- ART10 has no recorded molecular function [no data found: GO_REF:0000015]
- ART10 has no recorded biological process [no data found: GO_REF:0000015]
Other statements:
- ART10 (located in cytoplasm) [high throughput direct assay: PMID 14562095]